Protein: Ppp1r9b (protein phosphatase 1, regulatory subunit 9B)
Species: Mus musculus
Database: PhosphoSitePlus regulatory sites
Protein type: Adaptor/scaffold; Protein phosphatase, regulatory subunit
UniProt: Q6R891

Modified sites with a known effect (3):
- S15 phosphorylation: GPGGPLRsASPHRSA | process: cytoskeletal reorganization | PMID 15728359
- S94 phosphorylation: SDRGVRLsLPRASSL | process: cell differentiation, induced; cytoskeletal reorganization | PMID 33389417
- Y398 phosphorylation: DLVDVSAySGLGEDS | function: molecular association, regulation | protein binding: SHP-1 (induced) | PMID 22210881
